Curated chemical-gene interactions, Comparative Toxicogenomics Database
Organism: Rattus norvegicus

The compound results in decreased expression of mRNA:
- Abat, Adcy7, Adora1, Aldh5a1, Bcl2l1, Birc3, Cacna1a, Cacna1b, Ccnd1, Drd5, Egr1, Gabbr1, Gabrd, Gabre, Gabrq, Gad1, Hcrt, Hcrtr2, Htr3a, Jun, Nsf, P2rx7, Prlhr, Slc32a1, Slc38a1, Slc6a1, Slc6a11, Slc6a12, Slc8a3 (PMID 26924987)
- St8sia4 (PMID 17845906)

The compound affects the expression of mRNA:
- Bmp2, Calcr, Col1a2, Postn, Runx2, Sp7, Sparc (PMID 24098073)
- Cx3cl1, Drd3, Htr1b, Junb, Myc, Npffr1 (PMID 26924987)

The compound results in increased expression of mRNA:
- Adora2a, Birc5, Drd1, Gabra1, Gabra6, Gabrb1, Gabrb3, Gabrg3, Glul (PMID 26924987)

The compound results in increased expression of protein:
- Bcl2, Bcl2l1 (PMID 29708300)
- Fgf1 (PMID 15264218)
- Gfap (PMID 17845906)

The compound results in increased phosphorylation of protein:
- Akt1, Bad (PMID 29708300)

The compound affects the expression of protein:
- Bglap, Il6 (PMID 24098073)

The compound results in decreased cleavage of protein:
- Casp3, Casp9 (PMID 29708300)

The compound results in increased activity of protein:
- Gabrr3 (PMID 10635063)

The compound results in decreased secretion of protein:
- Gnrh1 (PMID 17845906)

The compound results in increased secretion of protein:
- Ins1 (PMID 25456265)

The compound affects the localization of protein modified form:
- Ncam1 (PMID 17845906)

The compound results in decreased expression of protein modified form:
- Ncam1 (PMID 17845906)

Interactions in context:
- [Vigabatrin results in decreased activity of ABAT protein] which results in increased abundance of the compound (PMID 11468302)
- AOC1 protein results in increased abundance of the compound (PMID 1644166)
- the compound inhibits the reaction [decamethrin results in increased expression of BDNF exon] (PMID 22079160)
- the compound inhibits the reaction [Ethanol results in decreased activity of CAT protein] (PMID 28456544)
- the compound inhibits the reaction [acephate results in increased expression of CRH mRNA] (PMID 12039681)
- the compound inhibits the reaction [acephate results in increased secretion of CRH protein] (PMID 12039681)
- the compound inhibits the reaction [methamidophos results in increased expression of CRH mRNA] (PMID 12039681)
- the compound inhibits the reaction [methamidophos results in increased secretion of CRH protein] (PMID 12039681)
- DRD1 protein promotes the reaction [Zonisamide affects the secretion of the compound] (PMID 19482038)
- FGF13 protein results in increased uptake of the compound (PMID 9751161)
- alphaxalone promotes the reaction [the compound results in increased activity of [GABRA1 protein binds to GABRB2 protein binds to GABRG2 protein]] (PMID 12939268)
- Anthracenes analog promotes the reaction [the compound results in increased activity of [GABRA1 protein binds to GABRB2 protein binds to GABRG2 protein]] (PMID 18275132)
- Bicuculline inhibits the reaction [the compound results in increased activity of [GABRA1 protein binds to GABRB1 protein]] (PMID 1977069)
- Bicuculline inhibits the reaction [methylmercuric chloride promotes the reaction [the compound results in increased activity of [GABRA1 protein binds to GABRB2 protein binds to GABRG2 protein]]] (PMID 27720918)
- Cocaine inhibits the reaction [the compound results in increased activity of [GABRA1 protein binds to GABRB2 protein binds to GABRG2 protein]] (PMID 32209479)
- cyclopentaphenanthrene analog promotes the reaction [the compound results in increased activity of [GABRA1 protein binds to GABRB2 protein binds to GABRG2 protein]] (PMID 18275132)
- Etomidate promotes the reaction [the compound results in increased activity of [GABRA1 protein binds to GABRB2 protein binds to GABRG2 protein]] (PMID 12939268)
- Famotidine inhibits the reaction [the compound results in increased activity of [GABRA1 protein binds to GABRB2 protein]] (PMID 15363660)
- Famotidine inhibits the reaction [the compound results in increased activity of [GABRA1 protein binds to GABRB2 protein binds to GABRG1 protein]] (PMID 15363660)
- Famotidine inhibits the reaction [the compound results in increased activity of [GABRA1 protein binds to GABRB2 protein binds to GABRG2 protein]] (PMID 15363660)
- Flumazenil promotes the reaction [the compound results in increased activity of [GABRA1 protein binds to GABRB1 protein]] (PMID 1977069)
- the compound binds to and affects the activity of [GABRA1 protein binds to GABRB2 protein binds to GABRG2 protein] (PMID 17054655)
- the compound results in increased activity of [GABRA1 protein binds to GABRB1 protein] (PMID 1977069)
- the compound results in increased activity of [GABRA1 protein binds to GABRB2 protein binds to GABRG2 protein] (PMID 12939268, 18275132, 27720918)
- the compound results in increased activity of [GABRA1 protein co-treated with GABRB2 protein co-treated with GABRG2 protein] (PMID 11123204)
- [the compound results in increased activity of [GABRA1 protein co-treated with GABRB2 protein co-treated with GABRG2 protein]] which results in increased transport of Chlorides (PMID 11123204)
- the compound results in increased activity of [GABRG2 binds to GABRA1 binds to GABRB2] (PMID 11399263)
- the compound results in increased activity of [GABRG2 protein binds to GABRA1 protein binds to GABRB1 protein] (PMID 2165521)
- methyl 6,7-dimethoxy-4-ethyl-beta-carboline-3-carboxylate promotes the reaction [the compound results in increased activity of [GABRA1 protein binds to GABRB1 protein]] (PMID 1977069)
- methylmercuric chloride promotes the reaction [the compound results in increased activity of [GABRA1 protein binds to GABRB2 protein binds to GABRG2 protein]] (PMID 27720918)
- Niflumic Acid promotes the reaction [the compound results in increased activity of [GABRA1 protein binds to GABRB2 protein binds to GABRG2 protein]] (PMID 27720918)
- Pentobarbital promotes the reaction [the compound results in increased activity of [GABRA1 protein binds to GABRB1 protein]] (PMID 1977069)
- Pentobarbital promotes the reaction [the compound results in increased activity of [GABRA1 protein binds to GABRB2 protein binds to GABRG2 protein]] (PMID 12939268)
- Picrotoxin inhibits the reaction [the compound binds to and affects the activity of [GABRA1 protein binds to GABRB2 protein binds to GABRG2 protein]] (PMID 17054655)
- pregnenolone sulfate inhibits the reaction [the compound binds to and affects the activity of [GABRA1 protein binds to GABRB2 protein binds to GABRG2 protein]] (PMID 17054655)
- Propofol promotes the reaction [the compound results in increased activity of [GABRA1 protein binds to GABRB2 protein binds to GABRG2 protein]] (PMID 12939268)
- Steroids analog promotes the reaction [the compound results in increased activity of [GABRA1 protein binds to GABRB2 protein binds to GABRG2 protein]] (PMID 18275132)
- tiotidine inhibits the reaction [the compound results in increased activity of [GABRA1 protein binds to GABRB2 protein]] (PMID 15363660)
- tiotidine inhibits the reaction [the compound results in increased activity of [GABRA1 protein binds to GABRB2 protein binds to GABRG1 protein]] (PMID 15363660)
- tiotidine inhibits the reaction [the compound results in increased activity of [GABRA1 protein binds to GABRB2 protein binds to GABRG2 protein]] (PMID 15363660)
- Topiramate inhibits the reaction [[the compound results in increased activity of [GABRA1 protein co-treated with GABRB2 protein co-treated with GABRG2 protein]] which results in increased transport of Chlorides] (PMID 11123204)
- Zinc inhibits the reaction [the compound binds to and affects the activity of [GABRA1 protein binds to GABRB2 protein binds to GABRG2 protein]] (PMID 17054655)
- the compound results in increased activity of [GABRA2 protein co-treated with GABRB2 protein co-treated with GABRG2 protein] (PMID 11123204)
- [the compound results in increased activity of [GABRA2 protein co-treated with GABRB2 protein co-treated with GABRG2 protein]] which results in increased transport of Chlorides (PMID 11123204)
- tiotidine inhibits the reaction [the compound results in increased activity of [GABRA2 protein binds to GABRB2 protein binds to GABRG1 protein]] (PMID 15363660)
- tiotidine inhibits the reaction [the compound results in increased activity of [GABRA2 protein binds to GABRB2 protein binds to GABRG2 protein]] (PMID 15363660)
- Topiramate inhibits the reaction [[the compound results in increased activity of [GABRA2 protein co-treated with GABRB2 protein co-treated with GABRG2 protein]] which results in increased transport of Chlorides] (PMID 11123204)
- Famotidine inhibits the reaction [the compound results in increased activity of [GABRA3 protein binds to GABRB2 protein binds to GABRG1 protein]] (PMID 15363660)
- Famotidine inhibits the reaction [the compound results in increased activity of [GABRA3 protein binds to GABRB2 protein binds to GABRG2 protein]] (PMID 15363660)
- tiotidine inhibits the reaction [the compound results in increased activity of [GABRA3 protein binds to GABRB2 protein binds to GABRG1 protein]] (PMID 15363660)
- tiotidine inhibits the reaction [the compound results in increased activity of [GABRA3 protein binds to GABRB2 protein binds to GABRG2 protein]] (PMID 15363660)
- the compound results in increased activity of [GABRA4 protein co-treated with GABRB2 protein co-treated with GABRG2 protein] (PMID 11123204)
- [the compound results in increased activity of [GABRA4 protein co-treated with GABRB2 protein co-treated with GABRG2 protein]] which results in increased transport of Chlorides (PMID 11123204)
- Bicuculline inhibits the reaction [methylmercuric chloride promotes the reaction [the compound results in increased activity of [GABRA6 protein binds to GABRB2 protein binds to GABRG2 protein]]] (PMID 27720918)
- the compound results in increased activity of [GABRA6 protein binds to GABRB2 protein binds to GABRG2 protein] (PMID 27720918)
- the compound results in increased activity of [GABRA6 protein co-treated with GABRB2 protein co-treated with GABRG2 protein] (PMID 11123204)
- [the compound results in increased activity of [GABRA6 protein co-treated with GABRB2 protein co-treated with GABRG2 protein]] which results in increased transport of Chlorides (PMID 11123204)
- methylmercuric chloride promotes the reaction [the compound results in increased activity of [GABRA6 protein binds to GABRB2 protein binds to GABRG2 protein]] (PMID 27720918)
- Niflumic Acid inhibits the reaction [the compound results in increased activity of [GABRA6 protein binds to GABRB2 protein binds to GABRG2 protein]] (PMID 27720918)
- Topiramate promotes the reaction [[the compound results in increased activity of [GABRA6 protein co-treated with GABRB2 protein co-treated with GABRG2 protein]] which results in increased transport of Chlorides] (PMID 11123204)
- GABRB2 protein affects the susceptibility to the compound (PMID 12939268)
- picrotoxinin inhibits the reaction [the compound results in increased activity of GABRR3 protein] (PMID 10635063)
- Zinc inhibits the reaction [the compound results in increased activity of GABRR3 protein] (PMID 10635063)
- GAD2 protein results in increased chemical synthesis of the compound (PMID 12634427)
- GAST protein results in decreased abundance of the compound (PMID 1644166)
- the compound inhibits the reaction [manganese chloride results in increased secretion of GNRH1 protein] (PMID 18603625)
- the compound inhibits the reaction [Ethanol results in increased expression of IL6 protein] (PMID 28456544)
- the compound inhibits the reaction [Ethanol results in decreased secretion of INS1 protein] (PMID 25456265)
- KCNIP1 mRNA promotes the reaction [4-Aminopyridine results in increased abundance of the compound] (PMID 25917026)
- NTS protein inhibits the reaction [Cocaine results in decreased secretion of the compound] (PMID 18252810)
- NTS protein results in increased secretion of the compound (PMID 18252810)
- 6-Cyano-7-nitroquinoxaline-2,3-dione inhibits the reaction [SCT protein results in increased secretion of the compound] (PMID 15963647)
- SCT protein results in increased secretion of the compound (PMID 15206007, 15963647)
- SLC6A12 protein affects the uptake of the compound (PMID 12634427)
- the compound inhibits the reaction [Ethanol results in increased expression of TNF protein] (PMID 28456544)

Effects on cell and tissue processes:
- Cholecalciferol deficiency inhibits the reaction [[Potassium Chloride results in increased amino acid export across plasma membrane] which results in increased secretion of the compound], in Cerebral Cortex, Synaptosomes (PMID 30367913)
- [Potassium Chloride results in increased amino acid export across plasma membrane] which results in increased secretion of the compound, in Cerebral Cortex, Synaptosomes (PMID 30367913)
- the compound results in decreased apoptotic process, in Heart, Heart Ventricles (PMID 29708300)
- the compound inhibits the reaction [tremortin results in increased cell death], in Cerebellum, Neurons, Cells, Cultured (PMID 23313729)
- the compound results in increased chemical synaptic transmission, in Spinal Cord, Substantia Gelatinosa (PMID 9832191)
- [Pentylenetetrazole results in increased chemosensory behavior] which results in increased abundance of the compound, in Brain (PMID 34266355)
- Topiramate inhibits the reaction [[Pentylenetetrazole results in increased chemosensory behavior] which results in increased abundance of the compound], in Brain (PMID 34266355)
- Acetylcysteine inhibits the reaction [[Fenitrothion results in increased gamma-aminobutyric acid metabolic process] which results in increased abundance of the compound], in Brain (PMID 31173782)
- Baclofen inhibits the reaction [[Diethylhexyl Phthalate affects gamma-aminobutyric acid metabolic process] which results in decreased abundance of the compound], in Hypothalamus (PMID 29774754)
- [bisphenol A affects gamma-aminobutyric acid metabolic process] which results in decreased abundance of the compound, in Prefrontal Cortex (PMID 39617347)
- [bisphenol A affects gamma-aminobutyric acid metabolic process] which results in decreased abundance of the compound, in Hippocampus (PMID 39617347)
- [cobaltous chloride results in increased gamma-aminobutyric acid metabolic process] which results in decreased abundance of the compound, in Hippocampus (PMID 30551423)
- Cod Liver Oil inhibits the reaction [[Tartrazine affects gamma-aminobutyric acid metabolic process] which results in decreased abundance of the compound], in Brain (PMID 26190785)
- [Dexamethasone affects gamma-aminobutyric acid metabolic process] which results in increased abundance of the compound, in Hypothalamus (PMID 32445661)
- [Dexamethasone affects gamma-aminobutyric acid metabolic process] which results in increased abundance of the compound, in Hippocampus (PMID 35595036)
- [Dexamethasone affects gamma-aminobutyric acid metabolic process] which results in increased abundance of the compound, in Fetus, Hippocampus (PMID 35595036)
- [Diethylhexyl Phthalate affects gamma-aminobutyric acid metabolic process] which results in decreased abundance of the compound, in Hypothalamus (PMID 29774754)
- [Fenitrothion results in increased gamma-aminobutyric acid metabolic process] which results in increased abundance of the compound, in Brain (PMID 31173782)
- [imidacloprid affects gamma-aminobutyric acid metabolic process] which results in decreased abundance of the compound, in Brain (PMID 37648049)
- [MDMB-4en-PINACA affects gamma-aminobutyric acid metabolic process] which results in decreased abundance of the compound, in Brain (PMID 36528081)
- Muscimol inhibits the reaction [[Diethylhexyl Phthalate affects gamma-aminobutyric acid metabolic process] which results in decreased abundance of the compound], in Hypothalamus (PMID 29774754)
- [Pentylenetetrazole affects gamma-aminobutyric acid metabolic process] which results in decreased abundance of the compound, in Hippocampus (PMID 32653415)
- Plant Extracts inhibits the reaction [[cobaltous chloride results in increased gamma-aminobutyric acid metabolic process] which results in decreased abundance of the compound], in Hippocampus (PMID 30551423)
- royal jelly inhibits the reaction [[Tartrazine affects gamma-aminobutyric acid metabolic process] which results in decreased abundance of the compound], in Brain (PMID 26190785)
- Sitagliptin Phosphate inhibits the reaction [[Pentylenetetrazole affects gamma-aminobutyric acid metabolic process] which results in decreased abundance of the compound], in Hippocampus (PMID 32653415)
- syringic acid inhibits the reaction [[Valproic Acid affects gamma-aminobutyric acid metabolic process] which results in decreased abundance of the compound], in Cerebral Cortex (PMID 37357844)
- syringic acid inhibits the reaction [[Valproic Acid affects gamma-aminobutyric acid metabolic process] which results in decreased abundance of the compound], in Cerebellum (PMID 37357844)
- syringic acid inhibits the reaction [[Valproic Acid affects gamma-aminobutyric acid metabolic process] which results in decreased abundance of the compound], in Hippocampus (PMID 37357844)
- [Tartrazine affects gamma-aminobutyric acid metabolic process] which results in decreased abundance of the compound, in Brain (PMID 26190785)
- [Valproic Acid affects gamma-aminobutyric acid metabolic process] which results in decreased abundance of the compound, in Cerebral Cortex (PMID 37357844)
- [Valproic Acid affects gamma-aminobutyric acid metabolic process] which results in decreased abundance of the compound, in Cerebellum (PMID 37357844)
- [Valproic Acid affects gamma-aminobutyric acid metabolic process] which results in decreased abundance of the compound, in Hippocampus (PMID 37357844)
- Bicuculline inhibits the reaction [methylmercuric chloride promotes the reaction [the compound results in increased gamma-aminobutyric acid signaling pathway]], in Oocytes (PMID 27720918)
- the compound results in increased gamma-aminobutyric acid signaling pathway, in Oocytes (PMID 27720918)
- methylmercuric chloride promotes the reaction [the compound results in increased gamma-aminobutyric acid signaling pathway], in Oocytes (PMID 27720918)
- Niflumic Acid affects the reaction [the compound results in increased gamma-aminobutyric acid signaling pathway], in Oocytes (PMID 27720918)
- 4,4'-Diisothiocyanostilbene-2,2'-Disulfonic Acid inhibits the reaction [[Sodium Chloride deficiency results in increased hypotonic response] which results in increased secretion of the compound], in Hippocampus (PMID 11512036)
- NNC 711 affects the reaction [[Sodium Chloride deficiency results in increased hypotonic response] which results in increased secretion of the compound], in Hippocampus (PMID 11512036)
- [Sodium Chloride deficiency results in increased hypotonic response] which results in increased secretion of the compound, in Hippocampus (PMID 11512036)
- the compound inhibits the reaction [Ethanol results in increased lipid catabolic process], in Stomach (PMID 28456544)
- [Sodium Fluoride affects metabolic process] which results in decreased abundance of the compound analog, in Serum (PMID 34089294)
- the compound results in increased negative regulation of neuronal action potential, in Cerebral Cortex, Neurons, Cells, Cultured (PMID 29596924)
- [1-(3-chlorophenyl)biguanide affects neurotransmitter biosynthetic process] which results in increased abundance of the compound, in Hippocampus (PMID 21735137)
- [BESEB CDRI-08 affects neurotransmitter biosynthetic process] which results in increased abundance of the compound, in Hippocampus (PMID 21735137)
- Apigenin inhibits the reaction [[Methylmercury Compounds affects neurotransmitter metabolic process] which results in decreased abundance of the compound], in Brain (PMID 35373622)
- linalool inhibits the reaction [[Methamphetamine affects neurotransmitter metabolic process] which results in increased abundance of the compound], in Hypothalamus (PMID 37729970)
- [Methamphetamine affects neurotransmitter metabolic process] which results in increased abundance of the compound, in Hypothalamus (PMID 37729970)
- [methylmercuric chloride affects neurotransmitter metabolic process] which results in increased abundance of the compound, in Feces (PMID 31918252)
- [Methylmercury Compounds affects neurotransmitter metabolic process] which results in decreased abundance of the compound, in Brain (PMID 35373622)
- the compound inhibits the reaction [Ethanol results in decreased nitric oxide biosynthetic process], in Stomach (PMID 28456544)
- the compound results in increased oxidative phosphorylation, in Brain (PMID 6686465)
- alpha-pinene promotes the reaction [the compound results in increased positive regulation of GABA-A receptor activity], in Oocytes (PMID 10361687)
- beta-thujaplicin promotes the reaction [the compound results in increased positive regulation of GABA-A receptor activity], in Oocytes (PMID 10361687)
- citronellal promotes the reaction [the compound results in increased positive regulation of GABA-A receptor activity], in Oocytes (PMID 10361687)
- citronellol promotes the reaction [the compound results in increased positive regulation of GABA-A receptor activity], in Oocytes (PMID 10361687)
- Eugenol promotes the reaction [the compound results in increased positive regulation of GABA-A receptor activity], in Oocytes (PMID 10361687)
- the compound results in increased positive regulation of GABA-A receptor activity, in Oocytes (PMID 10361687)
- Oils, Volatile promotes the reaction [the compound results in increased positive regulation of GABA-A receptor activity], in Oocytes (PMID 10361687)
- Perfume promotes the reaction [the compound results in increased positive regulation of GABA-A receptor activity], in Oocytes (PMID 10361687)
- Dinoprostone inhibits the reaction [the compound results in decreased positive regulation of urine volume], in Cerebral Ventricles (PMID 651014)
- the compound results in decreased positive regulation of urine volume (PMID 651014)
- the compound inhibits the reaction [Ethanol results in decreased prostaglandin biosynthetic process], in Stomach (PMID 28456544)
- Bicuculline inhibits the reaction [the compound affects regulation of membrane potential], in Corpus Striatum, Neurons (PMID 1666654)
- the compound affects regulation of membrane potential, in Corpus Striatum, Neurons (PMID 1666654)
- the compound inhibits the reaction [Ethanol results in decreased superoxide dismutase activity], in Stomach (PMID 28456544)

Compound: gamma-Aminobutyric Acid (MeSH D005680)
